# IscR regulon

Organism: Psychrobacter sp. PRwf-1
Source: RegPrecise 3
Regulator type: Transcription factor
Regulation mode: activator (repressor)
Size: 7 genes in 1 operons
Method: comparative genomics reconstruction; positions are relative to the first gene's start codon

Regulated operons:
Operon iscR-iscS-PsycPRwf_1630-iscA-hscB-hscA-fdx
  Site: AATCTTGACTAGTTTACTCGGGATT at -75 (score 8.1)
  iscR (PsycPRwf_1628): Iron-sulfur cluster regulator IscR
  iscS (PsycPRwf_1629): Cysteine desulfurase (EC 2.8.1.7), IscS subfamily
  PsycPRwf_1630: Iron-sulfur cluster assembly scaffold protein IscU
  iscA (PsycPRwf_1631): Iron binding protein IscA for iron-sulfur cluster assembly
  hscB (PsycPRwf_1632): Chaperone protein HscB
  hscA (PsycPRwf_1633): Chaperone protein HscA
  fdx (PsycPRwf_1634): ferredoxin, 2Fe-2S type, ISC system

Biological process: Iron-sulfur cluster biogenesis
Effector: Iron-sulfur cluster redox state
Regulator family: Rrf2
Regulator locus tag: PsycPRwf_1628
Regulog: IscR - Moraxellaceae
